A mathematical model (Homo sapiens)

Compartments: Cyt (size 1) GO:0005829; Nuc (size 1) GO:0005634

Species
- DNA_damage: in Nuc; initial 0; NCIT:C16507
- IR: in Nuc; initial 0; fixed
- p53_total: in Nuc; initial 0.07118; UniProt P04637 TP53
- p53_ub: in Nuc; initial 0.02456; UniProt P04637 TP53; PR:000037077
- p53_ub_ub: in Nuc; initial 0.006826; UniProt P04637 TP53; PR:000037077
- Mdm2_cyt: in Cyt; initial 0.1161; UniProt Q00987 MDM2
- Mdm2_p_cyt: in Cyt; initial 0.01187; UniProt Q00987 MDM2
- Mdm2_p_nuc: in Nuc; initial 0.3318; UniProt Q00987 MDM2
- p53: in Nuc; initial 0.039794; fixed; UniProt P04637 TP53
- MDM2_total: in Cyt; initial 0.15009; fixed; UniProt Q00987 MDM2

Reactions
1. DNA Damage: (nothing) => DNA_damage
   modifier: IR (raises the rate)
   rate = Nuc * F2_Damage(kDNA, IR)
   NCIT:C18754
2. DNA Repair: DNA_damage => (nothing)
   modifier: p53_total (raises the rate)
   rate = Nuc * F3_Repair(kdDNA, p53_total, DNA_damage, Jdna)
   NCIT:C16513
3. p53 total production: (nothing) => p53_total
   rate = Nuc * Constant_flux__irreversible(ks53)
4. p53 total degradation: p53_total => (nothing)
   rate = Nuc * kd53 * p53_total
5. p53 ubiquitination 1: (nothing) => p53_ub
   modifiers: Mdm2_p_nuc (raises the rate), p53 (raises the rate)
   rate = Nuc * F1___ubiquitination1(Kf, Mdm2_p_nuc, p53)
6. p53 ubiquitination 2: p53_ub => p53_ub_ub
   modifier: Mdm2_p_nuc (raises the rate)
   rate = Nuc * F8_ubiquitination2(Kf, Mdm2_p_nuc, p53_ub)
7. p53_ub degradation: p53_ub => (nothing)
   rate = Nuc * kd53 * p53_ub
8. p53_ub_ub degradation: p53_ub_ub => (nothing)
   rate = Nuc * F9__p53_ub_ub_deg(kd53, kd53_0, p53_ub_ub)
9. p53 deubiquitination 1: p53_ub => (nothing)
   rate = Nuc * Kr * p53_ub
   GO:0016579
10. p53 deubiquitination 2: p53_ub_ub => p53_ub
   rate = Nuc * Kr * p53_ub_ub
   GO:0016579
11. Mdm2_cyt production: (nothing) => Mdm2_cyt
   modifier: p53_total (raises the rate)
   rate = F10___mdm2cyt_synthesis(ks2, ks2_0, p53_total, m, Js)
12. Mdm2_cyt phosphorylation: Mdm2_cyt => Mdm2_p_cyt
   modifier: p53_total (lowers the rate)
   rate = F4___mdm2_phos(p53_total, Jph, kph, Mdm2_cyt)
13. Mdm2_cyt degradation: Mdm2_cyt => (nothing)
   rate = Cyt * kd2 * Mdm2_cyt
14. Mdm2_p_cyt degradation: Mdm2_p_cyt => (nothing)
   rate = Cyt * kd2 * Mdm2_p_cyt
15. Mdm2_p_nuc translocation out: Mdm2_p_nuc => (nothing)
   rate = Nuc * F11___translocation1(vratio, kout, Mdm2_p_nuc)
16. Mdm2_p_cyt dephosphorylation: Mdm2_p_cyt => Mdm2_cyt
   rate = Cyt * kdeph * Mdm2_p_cyt
17. Mdm2_p_cyt translocation out: Mdm2_p_cyt => (nothing)
   rate = Cyt * kin * Mdm2_p_cyt
18. Mdm2_p_nuc degradation: Mdm2_p_nuc => (nothing)
   rate = Nuc * kd2_0 * Mdm2_p_nuc
19. p53 total degradation 2: p53_total => (nothing)
   modifier: p53_ub_ub (raises the rate)
   rate = Nuc * F7___indirect(kd53_0, p53_ub_ub)
20. Mdm2_p_cyt translocation in: (nothing) => Mdm2_p_cyt
   modifier: Mdm2_p_nuc (raises the rate)
   rate = F2_Damage(kout, Mdm2_p_nuc)
21. Mdm2_p_nuc translocation in: (nothing) => Mdm2_p_nuc
   modifier: Mdm2_p_cyt (raises the rate)
   rate = F12__translocation2(vratio, kin, Mdm2_p_cyt)

Rules and equations
- kd2_0 = kd2 + kd2_ * DNA_damage / (Jdam + DNA_damage)
- IR = ampl * step
- p53 = p53_total - p53_ub - p53_ub_ub
- MDM2_total = Mdm2_cyt + 1 / ModelValue_6 * Mdm2_p_nuc + Mdm2_p_cyt

Functions
- Constant_flux__irreversible(v) = v
- F11___translocation1(Vratio, k, S) = Vratio * k * S
- F9__p53_ub_ub_deg(k1, k2, s) = (k1 + k2) * s
- F7___indirect(k, M) = k * M
- F1___ubiquitination1(k, E, S) = k * E * S
- F2_Damage(k, M) = k * M
- F3_Repair(k, p53, S, Jdna) = k * p53 * S / (Jdna + S)
- F4___mdm2_phos(p53t, Jph, kph, S) = kph / (Jph + p53t) * S
- F8_ubiquitination2(k, M, S) = k * M * S
- F10___mdm2cyt_synthesis(p1, p2, p53tot, m, Js) = p1 + p2 * p53tot^m / (Js^m + p53tot^m)
- F12__translocation2(Vratio, k, M) = Vratio * k * M

Parameters
Kf = 8.8; Kr = 2.5; ks53 = 0.055; kDNA = 0.18; kdDNA = 0.017; Jdna = 1; vratio = 15; kd53 (kd53') = 0.0055; ks2 (ks2') = 0.0015; ks2_0 (ks2) = 0.006; kd2 (kd2') = 0.01; kd2_ (kd2'') = 0.01
kph = 0.05; kdeph = 6; kin = 14; kout = 0.5; kd53_0 (kd53) = 8; m = 3; Js = 1.2; Jdam = 0.2; Jph = 0.01; ampl = 1; step = 0; t_on = 10
t_off = 20; ModelValue_6 (Initial for vratio) = 15

Initial assignments
- ModelValue_6 = vratio

Events
- event: when time > 10, after a delay of 2, set step = 1
- event_1: when time > 20, set step = 0

This is Ciliberto2005 - Steady states and oscillations in the p53/Mdm2 network (BioModels BIOMD0000001006).

Organism: Homo sapiens
Publication: PMID 15725723
Annotated as: PW:0000718, GO:0042769

Its a mathematial model studying steady state and oscialltions in p53-MDM2 network triggered by IR induced DNA Damage.
Publication: Steady states and oscillations in the p53/Mdm2 network. | Ciliberto A, Bela Novak, Tyson JJ | Cell cycle (Georgetown, Tex.) , 3/ 2005 , Volume 4 , Issue 3 , pages: 488-493 , PubMed ID: 15725723 | Molecular Network Dynamics Research Group of Hungarian Academy of Sciences, Budapest University of Technology and Economics, Budapest, Hungary. | p53 is activated in response to events compromising the genetic integrity of a cell. Recent data show that p53 activity does not increase steadily with genetic damage but rather fluctuates in an oscillatory fashion. Theoretical studies suggest that oscillations can arise from a combination of positive and negative feedbacks or from a long negative feedback loop alone. Both negative and positive feedbacks are present in the p53/Mdm2 network, but it is not known what roles they play in the oscillatory response to DNA damage. We developed a mathematical model of p53 oscillations based on positive and negative feedbacks in the p53/Mdm2 network. According to the model, the system reacts to DNA damage by moving from a stable steady state into a region of stable limit cycles. Oscillations in the model are born with large amplitude, which guarantees an all-or-none response to damage. As p53 oscillates, damage is repaired and the system moves back to a stable steady state with low p53 activity. The model reproduces experimental data in quantitative detail. We suggest new experiments for dissecting the contributions of negative and positive feedbacks to the generation of oscillations.